Kinase or kinase group: MAP2K4 (mitogen-activated protein kinase kinase 4)
Species: Homo sapiens
Database: Phospho.ELM

Substrates and sites (6):
- MAPK12 (mitogen-activated protein kinase 12): Y185 ARQADSEMTGYVVTRWYRAPE; PMID 11062067
- RXRA (retinoid X receptor alpha): Y249 ELAVEPKTETYVEANMGLNPS; PMID 10938283
- MAPK9 (mitogen-activated protein kinase 9): Y185 TACTNFMMTPYVVTRYYRAPE; PMID 11062067
- MAP2K4 (mitogen-activated protein kinase kinase 4): S257 DFGISGQLVDSIAKTRDAGCR; T261 SGQLVDSIAKTRDAGCRPYMA; PMID 9162092
- MAPK10 (mitogen-activated protein kinase 10): Y223 TAGTSFMMTPYVVTRYYRAPE; PMID 15911620
- MAPK8 (mitogen-activated protein kinase 8): Y185 TAGTSFMMTPYVVTRYYRAPE; PMID 15911620, 7839144
